Caption: Metabolic network pathway of B vitamins. (A) Biosynthesis pathway of thiamine in E. coli. ThiC/ThiD, phosphomethylpyrimidine synthase; ThiE, thiamine-phosphate pyrophosphorylase; ThiL, thiamine-monophosphate kinase. (B) Biosynthesis pathway of riboflavin in B. subtilis. RibA, GTP cyclohydrolase II; RibB, 3,4-dihydroxy 2-butanone 4-phosphate synthase; RibD, diaminohydroxyphosphoribosylaminopyrimidine deaminase; RibH, 6,7-dimethyl-8-ribityllumazine synthase. RibF, FMN adenylyltransferase; RibC, riboflavin synthase. (C) Vitamin B9 biosynthesis pathway in B. subtilis. AroH, chorismate mutase; FolE, GTP cyclohydrolase IA; NudB, dihydroneopterin triphosphate diphosphatase; FolB, 7,8-dihydroneopterin aldolase/epimerase/oxygenase; FolK, 2-amino-4-hydroxy-6-hydroxymethyldihydropteridine diphosphokinase; DfrB, dihydrofolate reductase. (D) Vitamin B3 biosynthesis pathway in E. coli. NadB, L-aspartate oxidase; NadA, quinolinate synthase; NadC, nicotinate-nucleotide pyrophosphorylase; NadD, nicotinate-nucleotide adenylyltransferase; NadE/NadF, NAD + synthase. (E) De novo biosynthesis pathway of vitamin B6. PdxB, erythronate-4-phosphate dehydrogenase; SerC, phosphoserine aminotransferase; PdxA, 4-hydroxythreonine-4-phosphate dehydrogenase; PdxJ, pyridoxine 5-phosphate synthase; Dxs, 1-deoxy-D-xylulose-5-phosphate synthase. (F) Pathway for de novo synthesis of vitamin B5. ilvBHCD, increased the transcription levels of the ilv genes; panDBEC, pantothenate biosynthetic genes. (G) Biosynthesis pathway of Vitamin B7 in E. coli. BioC, malonyl-CoA O-methyltransferase; BioH, pimeloyl-[acyl-carrier protein] methyl ester esterase; BioF, 8-amino-7-oxononanoate synthase; BioA, 8-amino-7-oxononanoate aminotransferase; BioD, dethiobiotin synthetase; BioB, biotin synthase; FabD, S-malonyltransferase; FabG, 3-oxoacyl-(acyl-carrier protein) reductase; FabA, 3-hydroxyacyl-(acyl-carrier protein) dehydratase; FabF, 3-oxoacyl-(acyl-carrier-protein) synthase II; FabI, enoyl-(acyl-carrier protein) reductase I. (H) The aerobic pathway in the synthesis pathway of cobalamin. HemA, glutamyl-tRNA reductase; ALA, δ-aminolevulinate; HemB, porphobilinogen synthase; HemC, hydroxymethylbilane synthase; HemD, uroporphyrinogen-III synthase; CobA, uroporphyrin-III C-methyltransferase; CobI, precorrin-2 C(20)-methyltransferase; CobG, precorrin-3B synthase; CobJ, precorrin-3B C17-methyltransferase; CobF, precorrin-6A synthase; CobK, precorrin-6A/cobalt-precorrin-6A reductase; CobL, precorrin-6B methyltransferase; CobH, precorrin-8X/cobalt-precorrin-8 methylmutase; CobB, cobyrinic acid a,c-diamide synthase; cobNST, hydrogenobyrinic-acid-a,c-diamide:cobalt cobalt-ligase; CobR, cob(II)yrinic acid a,c-diamide reductase; CobO/CobP, corrinoid adenosyltransferase; CobQ, adenosylcobyric acid synthase; CobS/CobV, adenosylcobinamide-GDP ribazoletransferase; CobC, cobalamin biosynthesis protein; CobD, adenosylcobinamide-phosphate synthase; CobU/CobT, nicotinate-nucleotide–dimethylbenzimidazole phosphoribosyltransferase.
Paper: Microbial Cell Factories for Green Production of Vitamins. Yanyan Wang, et al. Front Bioeng Biotechnol. 2021;9:661562. PMC8247775, F1
Pathway figure: Microbial Cell Factories for Green Production of Vitamins
